Pathway figure: Mechanism diagram of m6A-autophagy-mediated tumor treatment resistance
Paper: Autophagy: a critical mechanism of N6-methyladenosine modification involved in tumor progression and therapy resistance. Feiyang Wang, et al. Cell Death Dis. 2024 Oct;15(10). PMC11519594, F6
Automatic matches of the figure's words to Homo sapiens gene names (unchecked): FTO, METTL3, ATG5, YTHDF1, ULK1, FOXO3, IGF2BP3, TMA7, MTOR, METTL16, SQSTM1, ARHGAP5-AS1, UBA2, ARHGAP5, ATF6, PINK1, DCP2, NUCB1, USP13, YTHDF2

Caption: Changes in the levels of m6A regulators, the methylation levels of resistance-related genes, and the expression of autophagy-related genes in tumor tissues may all lead to increased or decreased tumor responsiveness to therapeutic drugs. Therefore, it may be possible to reverse tumor drug resistance by targeting these targets. In the figure, drugs marked in red indicate that the tumor has increased sensitivity to them, drugs marked in blue indicate that the tumor has decreased sensitivity to them, and drugs marked in green can act on this pathway to reverse the tumor’s drug resistance
